Organism: Enterococcus gallinarum

Sub-pathway: D-alanine from L-alanine
Step 1 of 1: Serine/alanine racemase, gene vanT, UniProt Q9X3P3, EC 5.1.1.-, 5.1.1.1
  L-alanine = D-alanine [RHEA:20249] PMID:10878136
  L-serine = D-serine [RHEA:10980] PMID:10209740, PMID:10878136
  Cofactors: pyridoxal 5'-phosphate
  Location: Cell membrane; Multi-pass membrane protein
  Evidence for the pathway: by sequence model

Pathway: D-alanine biosynthesis (amino-acid biosynthesis) in Enterococcus gallinarum.
